Curated chemical-gene interactions, Comparative Toxicogenomics Database
Organism: Oncorhynchus mykiss

The compound results in increased activity of protein:
- CYP1A (PMID 15388268)

Interactions in context:
- the compound inhibits the reaction [Tetrachlorodibenzodioxin binds to AHR2A protein] (PMID 12223220)
- the compound inhibits the reaction [Tetrachlorodibenzodioxin binds to AHR2B protein] (PMID 12223220)

Compound: benzo(k)fluoranthene (MeSH C022921)
